A mathematical model

Component time_dependent_potassium_current_x_gate
  alpha_x = 0.5 * exp(0.0826 * (V + 50)) / (1 + exp(0.057 * (V + 50)))
  beta_x = 1.3 * exp((-0.06) * (V + 20)) / (1 + exp((-0.04) * (V + 20)))
  d(x)/dtime = alpha_x * (1 - x) - beta_x * x
Component second_inward_current
  i_siCa = 4 * P_si * (V - 50) / (RTONF * (1 - exp((-1) * (V - 50) * 2 / RTONF))) * (Cai * exp(100 / RTONF) - Cao * exp((-2) * (V - 50) / RTONF)) * d * f * f2
  i_siK = 0.01 * P_si * (V - 50) / (RTONF * (1 - exp((-1) * (V - 50) / RTONF))) * (Ki * exp(50 / RTONF) - Kc * exp((-1) * (V - 50) / RTONF)) * d * f * f2
  i_siNa = 0.01 * P_si * (V - 50) / (RTONF * (1 - exp((-1) * (V - 50) / RTONF))) * (Nai * exp(50 / RTONF) - Nao * exp((-1) * (V - 50) / RTONF)) * d * f * f2
  i_si = i_siCa + i_siK + i_siNa
Component Na_Ca_exchanger
  i_NaCa = K_NaCa * (exp(gamma * (n_NaCa - 2) * V / RTONF) * Nai^n_NaCa * Cao - exp((gamma - 1) * (n_NaCa - 2) * V / RTONF) * Nao^n_NaCa * Cai) / ((1 + d_NaCa * (Cai * Nao^n_NaCa + Cao * Nai^n_NaCa)) * (1 + Cai / 0.0069))
Component extracellular_potassium_concentration
  i_mK = i_K1 + i_K + i_fK + i_siK + i_to - 2 * i_p
  d(Kc)/dtime = (-pf) * (Kc - Kb) + 1 * i_mK / (1 * Ve * F)
Component transient_outward_current
  i_to = s * g_to * (0.2 + Kc / (Km_to + Kc)) * Cai / (Km_Ca + Cai) * (V + 10) / (1 - exp((-0.2) * (V + 10))) * (Ki * exp(0.5 * V / RTONF) - Kc * exp((-0.5) * V / RTONF))
Component hyperpolarising_activated_current
  E_Na = RTONF * ln(Nao / Nai)
  E_K = RTONF * ln(Kc / Ki)
  i_fNa = y * Kc / (Kc + Km_f) * g_f_Na * (V - E_Na)
  i_fK = y * Kc / (Kc + Km_f) * g_f_K * (V - E_K)
  i_f = i_fNa + i_fK
Component sodium_potassium_pump
  i_p = I_p * Kc / (K_mK + Kc) * Nai / (K_mNa + Nai)
Component time_dependent_potassium_current
  I_K = i_K_max * (Ki - Kc * exp((-V) / RTONF)) / 140
  i_K = x * I_K
Component fast_sodium_current_m_gate
  E0_m = V + 41
  alpha_m = {2000 if abs(E0_m) < delta_m; otherwise 200 * E0_m / (1 - exp((-0.1) * E0_m))}
  beta_m = 8000 * exp((-0.056) * (V + 66))
  d(m)/dtime = alpha_m * (1 - m) - beta_m * m
Component calcium_background_current
  E_Ca = 0.5 * RTONF * ln(Cao / Cai)
  i_Ca_b = g_Cab * (V - E_Ca)
Component intracellular_potassium_concentration
  d(Ki)/dtime = (-1) * i_mK / (1 * Vi * F)
Component sodium_background_current
  i_Na_b = g_Nab * (V - E_Na)
Component second_inward_current_f_gate
  E0_f = V + 34
  alpha_f = {25 if abs(E0_f) < delta_f; otherwise 6.25 * E0_f / (exp(E0_f / 4) - 1)}
  beta_f = 50 / (1 + exp((-1) * (V + 34) / 4))
  d(f)/dtime = alpha_f * (1 - f) - beta_f * f
Component intracellular_calcium_concentration
  i_up = 2 * 1 * Vi * F / (1 * tau_up * Ca_up_max) * Cai * (Ca_up_max - Ca_up)
  i_tr = 2 * 1 * V_rel * F / (1 * tau_rep) * p * (Ca_up - Ca_rel)
  alpha_p = 0.625 * (V + 34) / (exp((V + 34) / 4) - 1)
  beta_p = 5 / (1 + exp((-1) * (V + 34) / 4))
  i_rel = 2 * 1 * V_rel * F / (1 * tau_rel) * Ca_rel * Cai^rCa / (Cai^rCa + K_mCa^rCa)
  d(p)/dtime = alpha_p * (1 - p) - beta_p * p
  d(Ca_up)/dtime = 1 * (i_up - i_tr) / (2 * 1 * V_up * F)
  V_up = Vi * 0.05
  d(Ca_rel)/dtime = 1 * (i_tr - i_rel) / (2 * 1 * V_rel * F)
  V_rel = Vi * 0.02
  d(Cai)/dtime = (-1) * (i_siCa + i_Ca_b - 2 * i_NaCa / (n_NaCa - 2) - i_rel + i_up) / (2 * 1 * Vi * F)
Component fast_sodium_current
  E_mh = RTONF * ln((Nao + 0.12 * Kc) / (Nai + 0.12 * Ki))
  i_Na = g_Na * m^3 * h * (V - E_mh)
Component intracellular_sodium_concentration
  V_Cell = 3.14159 * radius^2 * length
  Vi = V_Cell * (1 - V_e_ratio)
  d(Nai)/dtime = (-1) * (i_Na + i_Na_b + i_fNa + i_siNa + i_p * 3 + i_NaCa * n_NaCa / (n_NaCa - 2)) / (1 * Vi * F)
Component membrane
  RTONF = R * T / F
  d(V)/dtime = (-(i_f + i_K + i_K1 + i_to + i_Na_b + i_Ca_b + i_p + i_NaCa + i_Na + i_si + i_pulse)) / C
Component hyperpolarising_activated_current_y_gate
  alpha_y = 0.05 * exp((-0.067) * (V + 52 - 10))
  E0_y = V + 52 - 10
  beta_y = {2.5 if abs(E0_y) < delta_y; otherwise 1 * E0_y / (1 - exp((-0.2) * E0_y))}
  d(y)/dtime = alpha_y * (1 - y) - beta_y * y
Component fast_sodium_current_h_gate
  alpha_h = 20 * exp((-0.125) * (V + 75))
  beta_h = 2000 / (320 * exp((-0.1) * (V + 75)) + 1)
  d(h)/dtime = alpha_h * (1 - h) - beta_h * h
Component time_independent_potassium_current
  i_K1 = g_K1 * Kc / (Kc + Km_K1) * (V - E_K) / (1 + exp((V + 10 - E_K) * 2 / RTONF))
Component second_inward_current_d_gate
  E0_d = V + 24 - 5
  alpha_d = {120 if abs(E0_d) < delta_d; otherwise 30 * E0_d / (1 - exp((-1) * E0_d / 4))}
  beta_d = {120 if abs(E0_d) < delta_d; otherwise 12 * E0_d / (exp(E0_d / 10) - 1)}
  d(d)/dtime = alpha_d * (1 - d) - beta_d * d
Component second_inward_current_f2_gate
  d(f2)/dtime = alpha_f2 - f2 * (alpha_f2 + beta_f2)
  beta_f2 = Cai * alpha_f2 / K_mf2
Component transient_outward_current_s_gate
  alpha_s = 0.033 * exp((-V) / 17)
  beta_s = 33 / (1 + exp((-(V + 10)) / 8))
  d(s)/dtime = alpha_s * (1 - s) - beta_s * s

This is Di Francesco-Noble Purkinje Fibre Model 1985 (CellML model).

Publication: PMID 2578676

This model has been curated and unit-checked by Penny Noble of Oxford University and is known to run in PCEnv and COR and reproduce the results published in the paper it is based on.
During the years that followed the formulation of the McAllister-Noble-Tsien Purkinje fibre model in 1975 and the Beeler-Reuter mammalian ventricular model in 1977, many experiments were performed which provided a greater insight into the working of the ion channels in cardiac tissue. D. Di Francesco and D. Noble (1985) constructed a new model of cardiac electrical activity which sought to incorporate much of this new data (see the figure below).
The complete original paper reference is cited below:
A Model of the Cardiac Electrical Activity Incorporating Ionic Pumps and Concentration Changes - Simulations of Ionic Currents and Concentration Changes, Di Francesco, D. and Noble, D. Phil. Trans. R. Soc. Lond. , B307, 353-398. (The full text of the article is available to members on the JSTOR website.) PubMed ID: 2578676
The membrane physically contains the currents, exchangers and pumps, as indicated by the blue arrows in . The currents act independently and are not connected to each other. Several of the channels encapsulate and contain further components which represent activation and inactivation gates. The addition of an encapsulation relationship informs modellers and processing software that the gates are important parts of the current model. It also prevents any other components that aren't also encapsulated by the parent component from connecting to its gates, effectively hiding them from the rest of the model.
The breakdown of the model into components and the definition of encapsulation and containment relationships between them is somewhat arbitrary. When considering how a model should be broken into components, modellers are encouraged to consider which parts of a model might be re-used and how the physiological elements of the system being modelled are naturally bounded. Containment relationships should be used to provide simple rendering information for processing software (ideally, this will correspond to the layout of the physical system), and encapsulation should be used to group sets of components into sub-models.